Organism: Homo sapiens
Source: CORUM
Cell line: HeLa cells
Purification: anti tag coimmunoprecipitation
Reference: PMID 16574662

Subunits (2):
- EP300 (EP300 lysine acetyltransferase): Histone acetyltransferase p300
- ROCK2 (Rho associated coiled-coil containing protein kinase 2): Rho-associated protein kinase 2

Complex: EP300-ROCK2 complex
Nuclear ROCK2 associates with p300 and ROCK2 phosphorylation of p300 increases the acetyltransferase activity of p300, indicating that nuclear ROCK2 is involved in the regulation of p300 acetyltransferase activity.
Synonyms: P300-ROCK2 complex
Functions: nucleus; acetyltransferase activity; regulation of cell cycle
